Gli processing signaling ( Hedgehog signaling pathway )

Organism: Homo sapiens
Source: INOH (Pathway Commons 12) MI0035861

Evidence (PubMed): 17303409, 17102630, 19081070, 19147008

Steps in order:

1. Phosphorylation reaction
Inputs: Gli3
Outputs: Gli3_p {phosphorylated at 1006, phosphorylated at 980, phosphorylated at 907, phosphorylated at 877, phosphorylated at 865, phosphorylated at 849}
Compartment: cytosol
Catalysed by: PKA
Where:
  Gli3: any of GLI3
  Gli3_p: any of GLI3
  PKA: any of PRKACA, PRKACG, PRKACB
Evidence (PubMed): 19147008, 17303409, 10693759, 17102630
Followed by: step 2

2. Phosphorylation reaction
Inputs: Gli3_p {phosphorylated at 1006, phosphorylated at 980, phosphorylated at 907, phosphorylated at 877, phosphorylated at 865, phosphorylated at 849}
Outputs: Gli3_p {phosphorylated at 903, phosphorylated at 873, phosphorylated at 861, phosphorylated at 1006, phosphorylated at 980, phosphorylated at 907, phosphorylated at 877, phosphorylated at 865, phosphorylated at 849}
Compartment: cytosol
Catalysed by: GSK-3 beta
Where:
  GSK-3 beta: any of GSK3B
Evidence (PubMed): 19147008, 16371461, 16705181, 17303409, 17102630
Followed by: step 3

3. Phosphorylation reaction
Inputs: Gli3_p {phosphorylated at 903, phosphorylated at 873, phosphorylated at 861, phosphorylated at 1006, phosphorylated at 980, phosphorylated at 907, phosphorylated at 877, phosphorylated at 865, phosphorylated at 849}
Outputs: Gli3_p {phosphorylated at 903, phosphorylated at 873, phosphorylated at 861, phosphorylated at 1006, phosphorylated at 980, phosphorylated at 907, phosphorylated at 877, phosphorylated at 865, phosphorylated at 849, phosphorylated at 910, phosphorylated at 880, phosphorylated at 868, phosphorylated at 852}
Compartment: cytosol
Catalysed by: CKI
Where:
  CKI: any of CDKN1B, CDKN1A, CDKN1C, CDKN2B, CDKN2A, CDKN2D, CDKN2C
Evidence (PubMed): 19147008, 16371461, 17303409, 17102630
Followed by: step 4

4. Binding
Inputs: Gli3_p {phosphorylated at 903, phosphorylated at 873, phosphorylated at 861, phosphorylated at 1006, phosphorylated at 980, phosphorylated at 907, phosphorylated at 877, phosphorylated at 865, phosphorylated at 849, phosphorylated at 910, phosphorylated at 880, phosphorylated at 868, phosphorylated at 852} + SCF ubiquitin ligase complex {form 1}
Outputs: Gli3:SCF ubiquitin ligase complex {form 2}
Compartment: cytosol
Where:
  SCF ubiquitin ligase complex {form 1} = complex of beta-TrCP, Cul1, Rbx1 (IMR_0000971), Skp1
  beta-TrCP: any of BTRC
  Cul1: any of CUL1
  Skp1: any of SKP1
  Gli3:SCF ubiquitin ligase complex {form 2} = complex of Gli3_p {phosphorylated at 852, phosphorylated at 849, phosphorylated at 903, phosphorylated at 873, phosphorylated at 861, phosphorylated at 1006, phosphorylated at 980, phosphorylated at 907, phosphorylated at 877, phosphorylated at 865, phosphorylated at 910, phosphorylated at 880, phosphorylated at 868}, SCF ubiquitin ligase complex {form 1}
Evidence (PubMed): 19147008, 16371461, 16705181, 17303409, 17102630
Followed by: step 5

5. Ubiquitination
Inputs: Gli3_p {phosphorylated at 903, phosphorylated at 873, phosphorylated at 861, phosphorylated at 1006, phosphorylated at 980, phosphorylated at 907, phosphorylated at 877, phosphorylated at 865, phosphorylated at 849, phosphorylated at 910, phosphorylated at 880, phosphorylated at 868, phosphorylated at 852}
Outputs: Gli3_p_Ub {phosphorylated at 907, phosphorylated at 877, phosphorylated at 865, phosphorylated at 849, ubiquitinated at 800, ubiquitinated at 784, ubiquitinated at 779, ubiquitinated at 773, phosphorylated at 910, phosphorylated at 880, phosphorylated at 868, phosphorylated at 852, phosphorylated at 903, phosphorylated at 873, phosphorylated at 861, phosphorylated at 1006, phosphorylated at 980}
Compartment: cytosol
Catalysed by: SCF ubiquitin ligase complex {form 1}
Where:
  Gli3_p_Ub: any of GLI3
Evidence (PubMed): 19147008, 16371461, 16705181, 17303409, 17102630
Followed by: step 6

6. Cleavage
Inputs: Gli3_p_Ub {phosphorylated at 903, phosphorylated at 873, phosphorylated at 861, phosphorylated at 1006, phosphorylated at 980, phosphorylated at 907, phosphorylated at 877, phosphorylated at 865, phosphorylated at 849, ubiquitinated at 800, ubiquitinated at 784, ubiquitinated at 779, ubiquitinated at 773, phosphorylated at 910, phosphorylated at 880, phosphorylated at 868, phosphorylated at 852}
Outputs: Gli3R {fragment at 1-740} + SCF ubiquitin ligase complex {form 1}
Compartment: cytosol
Catalysed by: 26S proteasome
Where:
  Gli3R: any of GLI3
Evidence (PubMed): 17303409, 16371461, 19147008, 17102630, 16705181, 10693759

Members (16): BTRC, CDKN1A, CDKN1B, CDKN1C, CDKN2A, CDKN2B, CDKN2C, CDKN2D, CUL1, GLI3, GSK3B, IMR_0000971, PRKACA, PRKACB, PRKACG, SKP1